Pathway figure: Molecular Mechanism of Puerarin Against Diabetes and its Complications
Paper: Molecular Mechanism of Puerarin Against Diabetes and its Complications. Yi-ling Bai, et al. Front Pharmacol. 2021;12:780419. PMC8764238, F3
Automatic matches of the figure's words to Homo sapiens gene names (unchecked): IRS1, MDM2, FOXO1, GSK3B, BAX
Automatic matches of the figure's words to Mus musculus gene names (unchecked): Mdm2, Foxo1, Bax

Caption: Improve PI3K/Akt signaling pathway.
